Relations of Homo sapiens SKP2 in PhosphoSitePlus, through Pathway Commons

SKP2 has its phosphorylation controlled by AKT1 [PMID 18239684, 19276368, 20663873, 21712546, 22424773, 22617229 and 7 more]; CDK2 [PMID 9858587, 18239684, 18669648, 18691976, 19276368, 19651622 and 25 more]; MAPK14 [PMID 9858587, 18239684, 18669648, 18691976, 19276368, 19651622 and 25 more]; PIM1 [PMID 9858587, 18239684, 18669648, 18691976, 19276368, 19651622 and 27 more]; PRKAA1 [PMID 30413706, 33661942, 38396292]; PRKAB1 [PMID 30413706, 33661942, 38396292]; PRKAG2 [PMID 30413706, 33661942, 38396292].